Reaction: acetyl-CoA + Co(I) corrinoid protein = CO2 + Methyl-Co(III) corrinoid protein
Not balanced or not checked.

The same reaction in each source database:
- ModelSEED: Acetyl-CoA + Corrinoid = CO2 + Methylcorrinoid

Names: Acetyl-CoA:(acceptor) oxidoreductase
EC numbers: 1.2.99.2 (Transferred entry: 1.2.7.4)
Source identifiers: ModelSEED rxn06847
MetaNetX MNXR135394
